rfx4 (ZFIN:ZDB-GENE-040909-2)
GO-CAM causal activity model. Organism: Danio rerio.

Annotated activities:
- rfx4 acts causally upstream of or within ventral midline development [mutant phenotype: PMID 29243319]